microRNA 423
KEGG ortholog K17376
Symbol: MIR423

[Pathways]
  MicroRNAs in cancer (map05206)

[Functional classification]
  KEGG Orthology (KO) > Brite Hierarchies > RNA family > Non-coding RNAs
  Non-coding RNAs > Small non-coding RNA > Micro RNA

[Genes in model organisms]
  Homo sapiens (human): MIR3184, MIR423
  Mus musculus (house mouse): Mir423
  Rattus norvegicus (rat): Mir423

[References]
  Smith RA et al. A genetic variant located in miR-423 is associated with reduced breast cancer risk. Cancer Genomics Proteomics 9:115-8 (2012) PMID:22593246
